Organism: Homo sapiens
Type: enzyme
General function: Involved in protein kinase activity
Domains: Pkinase (PF00069)

Associated metabolites
Adenosine triphosphate; ADP

Gene Ontology
Function: atp binding; protein kinase activity; protein serine/threonine kinase activity; adenyl ribonucleotide binding; adenyl nucleotide binding; purine nucleoside binding; nucleoside binding; kinase activity; transferase activity, transferring phosphorus-containing groups; transferase activity; catalytic activity; binding
Process: phosphorylation; protein amino acid phosphorylation; phosphate metabolic process; phosphorus metabolic process; cellular metabolic process; metabolic process

References
PMID 15489334

Protein: TAOK2 protein (gene TAOK2, UniProt A0PJ48, HMDBP09501, locus 16p11.2)